JZL 184
Mus musculus, Comparative Toxicogenomics Database, MeSH C534333

JZL 184 results in decreased expression of mRNA:
- Acta2, Adgre1, Ccl2, Ccl3, Ccl4, Il1a, Il1b, Ly6c1, Tgfb1, Timp1 (PMID 30301768)
- Cux2, Satb2 (PMID 33168583)

JZL 184 results in increased phosphorylation of protein:
- Akt1, Mapk1, Mapk3 (PMID 27543109)

JZL 184 results in increased expression of mRNA:
- Bcl11b, Etv1 (PMID 33168583)

JZL 184 results in decreased activity of protein:
- Faah, Mgll (PMID 25030704)

Interactions in context:
- 6-methyl-2-(phenylethynyl)pyridine inhibits the reaction [[JZL 184 co-treated with Glutamic Acid] results in increased phosphorylation of AKT1 protein] (PMID 27543109)
- AM 251 inhibits the reaction [[JZL 184 co-treated with Glutamic Acid] results in increased phosphorylation of AKT1 protein] (PMID 27543109)
- CNR1 protein affects the reaction [JZL 184 results in increased phosphorylation of AKT1 protein] (PMID 27543109)
- GRM5 protein affects the reaction [[JZL 184 co-treated with Glutamic Acid] results in increased phosphorylation of AKT1 protein] (PMID 27543109)
- GRM5 protein affects the reaction [JZL 184 results in increased phosphorylation of AKT1 protein] (PMID 27543109)
- [JZL 184 co-treated with Glutamic Acid] results in increased phosphorylation of AKT1 protein (PMID 27543109)
- [APOE protein affects the susceptibility to [Cholesterol, Dietary co-treated with Dietary Fats]] which affects the susceptibility to JZL 184 (PMID 29813086)
- [[APOE protein affects the susceptibility to [Cholesterol, Dietary co-treated with Dietary Fats]] which affects the susceptibility to JZL 184] which affects the abundance of glyceryl 2-arachidonate (PMID 29813086)
- CNR1 protein affects the reaction [JZL 184 results in increased expression of BCL11B mRNA] (PMID 33168583)
- CNR1 protein affects the reaction [JZL 184 inhibits the reaction [Sulfur Dioxide results in increased cleavage of and results in increased activity of CASP3 protein]] (PMID 26209559)
- JZL 184 inhibits the reaction [Sulfur Dioxide results in increased cleavage of and results in increased activity of CASP3 protein] (PMID 26209559)
- Rimonabant inhibits the reaction [JZL 184 inhibits the reaction [Sulfur Dioxide results in increased cleavage of and results in increased activity of CASP3 protein]] (PMID 26209559)
- CNR1 protein affects the reaction [JZL 184 inhibits the reaction [Sulfur Dioxide results in increased expression of PTGS2 protein]] (PMID 26209559)
- CNR1 protein affects the reaction [JZL 184 inhibits the reaction [Sulfur Dioxide results in increased phosphorylation of RELA protein]] (PMID 26209559)
- CNR1 protein affects the reaction [JZL 184 results in decreased expression of CUX2 mRNA] (PMID 33168583)
- CNR1 protein affects the reaction [JZL 184 results in decreased expression of SATB2 mRNA] (PMID 33168583)
- CNR1 protein affects the reaction [JZL 184 results in increased expression of ETV1 mRNA] (PMID 33168583)
- CNR1 protein affects the reaction [JZL 184 results in increased phosphorylation of MAPK1 protein] (PMID 27543109)
- CNR1 protein affects the reaction [JZL 184 results in increased phosphorylation of MAPK3 protein] (PMID 27543109)
- CNR1 protein affects the susceptibility to JZL 184 (PMID 27543109)
- GRM5 protein affects the reaction [[JZL 184 co-treated with Glutamic Acid] results in increased phosphorylation of MAPK1 protein] (PMID 27543109)
- GRM5 protein affects the reaction [[JZL 184 co-treated with Glutamic Acid] results in increased phosphorylation of MAPK3 protein] (PMID 27543109)
- GRM5 protein affects the reaction [JZL 184 results in increased phosphorylation of MAPK1 protein] (PMID 27543109)
- GRM5 protein affects the reaction [JZL 184 results in increased phosphorylation of MAPK3 protein] (PMID 27543109)
- GRM5 protein affects the susceptibility to JZL 184 (PMID 27543109)
- 6-methyl-2-(phenylethynyl)pyridine inhibits the reaction [[JZL 184 co-treated with Glutamic Acid] results in increased phosphorylation of MAPK1 protein] (PMID 27543109)
- AM 251 inhibits the reaction [[JZL 184 co-treated with Glutamic Acid] results in increased phosphorylation of MAPK1 protein] (PMID 27543109)
- [JZL 184 co-treated with Glutamic Acid] results in increased phosphorylation of MAPK1 protein (PMID 27543109)
- 6-methyl-2-(phenylethynyl)pyridine inhibits the reaction [[JZL 184 co-treated with Glutamic Acid] results in increased phosphorylation of MAPK3 protein] (PMID 27543109)
- AM 251 inhibits the reaction [[JZL 184 co-treated with Glutamic Acid] results in increased phosphorylation of MAPK3 protein] (PMID 27543109)
- [JZL 184 co-treated with Glutamic Acid] results in increased phosphorylation of MAPK3 protein (PMID 27543109)
- [JZL 184 results in decreased activity of MGLL protein] which results in increased abundance of glyceryl 2-arachidonate (PMID 25030704, 26209559)
- JZL 184 inhibits the reaction [Sulfur Dioxide results in decreased expression of PPARG protein] (PMID 26209559)
- JZL 184 inhibits the reaction [Sulfur Dioxide results in increased expression of PTGS2 protein] (PMID 26209559)
- Rimonabant inhibits the reaction [JZL 184 inhibits the reaction [Sulfur Dioxide results in increased expression of PTGS2 protein]] (PMID 26209559)
- JZL 184 inhibits the reaction [Sulfur Dioxide results in increased phosphorylation of RELA protein] (PMID 26209559)
- Rimonabant inhibits the reaction [JZL 184 inhibits the reaction [Sulfur Dioxide results in increased phosphorylation of RELA protein]] (PMID 26209559)
- JZL 184 affects the localization of and affects the expression of ROBO1 protein (PMID 25030704)
- N-formyl-isoleucine-1-((3-hexyl-4-oxo-2-oxetanyl)methyl)dodecyl ester inhibits the reaction [JZL 184 affects the localization of and affects the expression of ROBO1 protein] (PMID 25030704)
- pyrazolanthrone inhibits the reaction [JZL 184 affects the localization of and affects the expression of ROBO1 protein] (PMID 25030704)
- U 0126 inhibits the reaction [JZL 184 affects the localization of and affects the expression of ROBO1 protein] (PMID 25030704)
- iodopravadoline inhibits the reaction [JZL 184 results in increased expression of SLIT2 protein] (PMID 25030704)
- JZL 184 results in increased expression of and affects the localization of SLIT2 protein (PMID 25030704)

Effects on cell and tissue processes:
- [JZL 184 results in increased negative regulation of lipase activity] which results in decreased acylglycerol lipase activity, in Body Regions (PMID 27385208)
- [4-(2-(4-chlorophenyl)ethyl)-1-piperidinecarboxylic acid 2-(methylamino)-2-oxoethyl ester results in increased associative learning] which results in increased susceptibility to JZL 184 (PMID 27307500)
- Rimonabant inhibits the reaction [[4-(2-(4-chlorophenyl)ethyl)-1-piperidinecarboxylic acid 2-(methylamino)-2-oxoethyl ester results in increased associative learning] which results in increased susceptibility to JZL 184] (PMID 27307500)
- JZL 184 results in increased axonal fasciculation, in Embryo, Mammalian, Brain, Neurons (PMID 25030704)
- MGLL gene mutant form inhibits the reaction [JZL 184 results in increased axonal fasciculation], in Embryo, Mammalian, Brain, Neurons (PMID 25030704)
- JZL 184 inhibits the reaction [[Dronabinol co-treated with Dronabinol deficiency] affects behavior] (PMID 30071445)
- JZL 184 inhibits the reaction [[Dronabinol co-treated with Rimonabant] affects behavior] (PMID 30071445)
- JZL 184 promotes the reaction [Resveratrol inhibits the reaction [Carrageenan results in increased behavioral response to chemical pain]], in Animal Structures, Foot (PMID 30763598)
- 2-(2-amino-3-methoxyphenyl)-4H-1-benzopyran-4-one inhibits the reaction [JZL 184 inhibits the reaction [Glutamic Acid results in increased cell death]], in Embryo, Mammalian, Corpus Striatum, Neurons, Cells, Cultured (PMID 27543109)
- 2-(4-morpholinyl)-8-phenyl-4H-1-benzopyran-4-one inhibits the reaction [JZL 184 inhibits the reaction [Glutamic Acid results in increased cell death]], in Embryo, Mammalian, Corpus Striatum, Neurons, Cells, Cultured (PMID 27543109)
- 6-methyl-2-(phenylethynyl)pyridine inhibits the reaction [JZL 184 inhibits the reaction [Glutamic Acid results in increased cell death]], in Embryo, Mammalian, Corpus Striatum, Neurons, Cells, Cultured (PMID 27543109)
- AM 251 inhibits the reaction [JZL 184 inhibits the reaction [Glutamic Acid results in increased cell death]], in Embryo, Mammalian, Corpus Striatum, Neurons, Cells, Cultured (PMID 27543109)
- CNR1 protein affects the reaction [JZL 184 inhibits the reaction [Glutamic Acid results in increased cell death]], in Embryo, Mammalian, Corpus Striatum, Neurons, Cells, Cultured (PMID 27543109)
- [CNR1 protein affects the susceptibility to JZL 184] which affects cell death, in Embryo, Mammalian, Corpus Striatum, Neurons, Cells, Cultured (PMID 27543109)
- GRM5 protein affects the reaction [JZL 184 inhibits the reaction [Glutamic Acid results in increased cell death]], in Embryo, Mammalian, Corpus Striatum, Neurons, Cells, Cultured (PMID 27543109)
- [GRM5 protein affects the susceptibility to JZL 184] which affects cell death, in Embryo, Mammalian, Corpus Striatum, Neurons, Cells, Cultured (PMID 27543109)
- JZL 184 inhibits the reaction [cyclohexyl carbamic acid 3'-carbamoylbiphenyl-3-yl ester inhibits the reaction [Glutamic Acid results in increased cell death]], in Embryo, Mammalian, Corpus Striatum, Neurons, Cells, Cultured (PMID 27543109)
- JZL 184 inhibits the reaction [Glutamic Acid results in increased cell death], in Embryo, Mammalian, Corpus Striatum, Neurons, Cells, Cultured (PMID 27543109)
- PIK3CG protein affects the reaction [JZL 184 inhibits the reaction [Glutamic Acid results in increased cell death]], in Embryo, Mammalian, Corpus Striatum, Neurons, Cells, Cultured (PMID 27543109)
- JZL 184 affects the reaction [BDNF protein affects chemical synaptic transmission, postsynaptic], in CA1 Region, Hippocampal (PMID 30334291)
- [Dronabinol results in increased conditioned taste aversion] which results in increased susceptibility to JZL 184, in Body Regions (PMID 27385208)
- [[FAAH gene mutant form results in increased susceptibility to anandamide] which results in increased conditioned taste aversion] which results in increased susceptibility to JZL 184, in Body Regions (PMID 27385208)
- JZL 184 results in increased corpus callosum morphogenesis, in Embryo, Mammalian, Corpus Callosum (PMID 25030704)
- [[APOE protein affects the susceptibility to [Cholesterol, Dietary co-treated with Dietary Fats]] which affects the susceptibility to JZL 184] which affects macrophage migration, in Sinus of Valsalva (PMID 29813086)
- JZL 184 results in increased negative regulation of lipase activity, in Body Regions (PMID 27385208)
- JZL 184 results in increased neuron differentiation, in Embryonic Stem Cells (PMID 33168583)
- 2-chloro-5-nitrobenzanilide inhibits the reaction [JZL 184 inhibits the reaction [Sulfur Dioxide results in increased positive regulation of excitatory postsynaptic potential]], in Hippocampus (PMID 26209559)
- CNR1 protein affects the reaction [JZL 184 inhibits the reaction [Sulfur Dioxide results in increased positive regulation of excitatory postsynaptic potential]], in Hippocampus (PMID 26209559)
- JZL 184 inhibits the reaction [Sulfur Dioxide results in increased positive regulation of excitatory postsynaptic potential], in Hippocampus (PMID 26209559)
- PPARG protein affects the reaction [JZL 184 inhibits the reaction [Sulfur Dioxide results in increased positive regulation of excitatory postsynaptic potential]], in Hippocampus (PMID 26209559)
- Rimonabant inhibits the reaction [JZL 184 inhibits the reaction [Sulfur Dioxide results in increased positive regulation of excitatory postsynaptic potential]], in Hippocampus (PMID 26209559)
- CNR1 protein affects the reaction [JZL 184 inhibits the reaction [Sulfur Dioxide results in increased positive regulation of neuron apoptotic process]], in Hippocampus (PMID 26209559)
- JZL 184 inhibits the reaction [Sulfur Dioxide results in increased positive regulation of neuron apoptotic process], in Hippocampus (PMID 26209559)
- Rimonabant inhibits the reaction [JZL 184 inhibits the reaction [Sulfur Dioxide results in increased positive regulation of neuron apoptotic process]], in Hippocampus (PMID 26209559)
- [6-methyl-2-(phenylethynyl)pyridine co-treated with JZL 184] inhibits the reaction [3-cyano-N-(1,3-diphenyl-1H-pyrazol-5-yl)benzamide inhibits the reaction [Glutamic Acid results in decreased postsynaptic density protein 95 clustering]], in Embryo, Mammalian, Corpus Striatum, Neurons, Cells, Cultured (PMID 27543109)
- [AM 251 co-treated with JZL 184] inhibits the reaction [3-cyano-N-(1,3-diphenyl-1H-pyrazol-5-yl)benzamide inhibits the reaction [Glutamic Acid results in decreased postsynaptic density protein 95 clustering]], in Embryo, Mammalian, Corpus Striatum, Neurons, Cells, Cultured (PMID 27543109)
- [JZL 184 co-treated with 6-methyl-2-(phenylethynyl)pyridine] inhibits the reaction [Glutamic Acid results in decreased protein localization to presynaptic membrane], in Embryo, Mammalian, Corpus Striatum, Neurons, Cells, Cultured (PMID 27543109)
- [JZL 184 co-treated with AM 251 co-treated with Glutamic Acid] results in decreased protein localization to presynaptic membrane, in Embryo, Mammalian, Corpus Striatum, Neurons, Cells, Cultured (PMID 27543109)
- JZL 184 inhibits the reaction [Glutamic Acid results in decreased protein localization to presynaptic membrane], in Embryo, Mammalian, Corpus Striatum, Neurons, Cells, Cultured (PMID 27543109)
- JZL 184 affects regulation of neuronal action potential, in Embryonic Stem Cells, Neurons (PMID 33168583)
- JZL 184 results in increased regulation of oligodendrocyte differentiation, in Embryo, Mammalian, Brain, Neurons (PMID 25030704)
